trk
Organism: Drosophila melanogaster
Protein name: Protein trunk

Receptors in cell-cell communication lists:
- tor (Tyrosine-protein kinase receptor torso): listed by FlyPhoneDB, FlyPhoneDB2; Torso signaling pathway; high rank; annotation